C1b-C1y:O2b+*+*-*+C1y+C2y:C2b-C2x; C1b-C2x:*-*:C1b+C2b-C1x+C2y; C2b-C1y:*-C1y:C1b+C2c-C1x+C1c; C2b-C2x:*-*:C1b+C2c-C1y+C2y; C2b-C2y:*-C1y:C1b+C2c-C2x+C1y; C2c-C1c:*-*:C1a+C1a+C2b-C1a+C1a+C1y; C2c-C1y:*-*:C1a+C1b+C2b-C1a+C1x+C2y; C2c-C2y:*-*:C1a+C1b+C2b-C1a+C1x+C2x
KEGG reaction class RC02782 (atom-type changes at the reaction centre, the different atoms and the matched atoms)

Substrate-product pairs:
trans,trans-Farnesyl diphosphate / (+)-Cubenene

Reactions:
trans,trans-Farnesyl diphosphate <=> (+)-Cubenene + Diphosphate (R09615)
